Organism: Homo sapiens
Source: CORUM
Cell line: HeLa cells; in vitro
Purification: gst pull down
Reference: PMID 10454579

Subunits (2):
- RXRA (retinoid X receptor alpha): Retinoic acid receptor RXR-alpha
- TRIP4 (thyroid hormone receptor interactor 4): Activating signal cointegrator 1

Complex: RXRA-TRIP4 complex
Formation of the RXRA-TRIP4 complex is ligand-dependent.
Functions: nucleus; positive regulation of DNA-templated transcription; cellular response to retinoic acid
Drugs: Using luciferase reporter gene experiments in CV-1 cells, it was shown that alitretinoin (9-cis-retinoic acid) increases the activity of the RXRA-TRIP4 complex (PMID: 10454579).
